# HPV E7 to IFN signaling pathway
KEGG network element N00379, Homo sapiens
Type: Pathogen

[Definition]
E7 -| (STAT1+STAT2+IRF9)

[Steps]
1. E7 (Alphapapillomavirus protein E7) inhibits (STAT1+STAT2+IRF9).

[Perturbants]
K21809 (E7)  E7; HPV protein E7

[Genes]
STAT1; signal transducer and activator of transcription 1 (GeneID 6772)
STAT2; signal transducer and activator of transcription 2 (GeneID 6773)
IRF9; interferon regulatory factor 9 (GeneID 10379)

[Network maps]
TLR signaling (nt06517)
Human papillomavirus (HPV) (nt06166)

[Pathways]
Human papillomavirus infection (hsa05165)

[Diseases]
Cervical cancer (H00030)

[References]
Tummers B and Burg SH. High-risk human papillomavirus targets crossroads in immune signaling. Viruses 7:2485-506 (2015) doi:10.3390/v7052485
Koromilas AE et al. Control of interferon signaling in human papillomavirus infection. Cytokine Growth Factor Rev 12:157-70 (2001) doi:10.1016/S1359-6101(00)00023-X
